Organism: Homo sapiens
Source: miRTarBase
Content: experimentally tested microRNA to target interactions; genes are those of the organism named

Repressed targets with strong evidence (1):
- FZD4 (frizzled class receptor 4): Luciferase reporter assay, Western blotting, qRT-PCR, Immunoprecipitaion (IP) (site gaggggcaagagccacucuGcg); PMID 37575527

Weak evidence from HITS-CLIP, PMID 19536157 (4):
- DCC (DCC netrin 1 receptor)
- FBXL20 (F-box and leucine rich repeat protein 20)
- KREMEN1 (kringle containing transmembrane protein 1)
- PAQR7 (progestin and adipoQ receptor family member 7)

Weak evidence from HITS-CLIP, PMID 22927820 (2):
- SNX27 (sorting nexin 27)
- ZNF716 (zinc finger protein 716)

Weak evidence from HITS-CLIP, PMID 23313552 (28):
- PSD4 (pleckstrin and Sec7 domain containing 4)
- PIGR (polymeric immunoglobulin receptor)
- ZNF749 (zinc finger protein 749)
- ZNF117 (zinc finger protein 117)
- FKBP15 (FKBP prolyl isomerase family member 15)
- ZNF850 (zinc finger protein 850)
- ATP1B3 (ATPase Na+/K+ transporting subunit beta 3)
- CCDC80 (coiled-coil domain containing 80)
- SRCAP (Snf2 related CREBBP activator protein)
- SLC27A1 (solute carrier family 27 member 1)
- CCNB1 (cyclin B1)
- SCAMP3 (secretory carrier membrane protein 3)
- MAU2 (MAU2 sister chromatid cohesion factor)
- XPO6 (exportin 6)
- GSTCD (glutathione S-transferase C-terminal domain containing)
- C5orf15 (chromosome 5 open reading frame 15)
- GNG4 (G protein subunit gamma 4)
- MIDN (midnolin)
- ATP6V0D2 (ATPase H+ transporting V0 subunit d2)
- BTG1 (BTG anti-proliferation factor 1)
- EIF2S3 (eukaryotic translation initiation factor 2 subunit gamma)
- HOOK3 (hook microtubule tethering protein 3)
- PTK6 (protein tyrosine kinase 6)
- PPIL4 (peptidylprolyl isomerase like 4)
- SNRPD1 (small nuclear ribonucleoprotein D1 polypeptide)
- NIF3L1 (NGG1 interacting factor 3 like 1)
- PLCXD1 (phosphatidylinositol specific phospholipase C X domain containing 1)
- PNO1 (partner of NOB1 homolog)

Weak evidence from HITS-CLIP, PMID 23706177 (26):
- B4GALT7 (beta-1,4-galactosyltransferase 7)
- CIITA (class II major histocompatibility complex transactivator)
- COX18 (cytochrome c oxidase assembly factor COX18)
- DMAC2L (distal membrane arm assembly component 2 like)
- F2RL2 (coagulation factor II thrombin receptor like 2)
- HRH4 (histamine receptor H4)
- IBA57 (iron-sulfur cluster assembly factor IBA57)
- KAT7 (lysine acetyltransferase 7)
- KATNAL1 (katanin catalytic subunit A1 like 1)
- MCUR1 (mitochondrial calcium uniporter regulator 1)
- MRPS10 (mitochondrial ribosomal protein S10)
- NRXN3 (neurexin 3)
- PABPC1 (poly(A) binding protein cytoplasmic 1)
- PCCB (propionyl-CoA carboxylase subunit beta)
- PLAAT3 (phospholipase A and acyltransferase 3)
- PRICKLE1 (prickle planar cell polarity protein 1)
- PRORP (protein only RNase P catalytic subunit)
- SCAMP4 (secretory carrier membrane protein 4)
- SCN3B (sodium voltage-gated channel beta subunit 3)
- SCRG1 (stimulator of chondrogenesis 1)
- SMS (spermine synthase)
- TFCP2 (transcription factor CP2)
- THBS1 (thrombospondin 1)
- TRMT9B (tRNA methyltransferase 9B (putative))
- VHLL (VHL like)
- ZNF383 (zinc finger protein 383)

Weak evidence from HITS-CLIP, PMID 23824327 (11):
- REL (REL proto-oncogene, NF-kB subunit)
- IQCE (IQ motif containing E)
- UNC119B (unc-119 lipid binding chaperone B)
- SLC6A4 (solute carrier family 6 member 4)
- KLHL26 (kelch like family member 26)
- GAN (gigaxonin)
- HCAR2 (hydroxycarboxylic acid receptor 2)
- VWA1 (von Willebrand factor A domain containing 1)
- FAM53C (family with sequence similarity 53 member C)
- HINT1 (histidine triad nucleotide binding protein 1)
- SYNJ2 (synaptojanin 2)

Weak evidence from HITS-CLIP, PMID 27418678 (3):
CASTOR2, FOXP2, CERS4

Weak evidence from PAR-CLIP, PMID 20371350 (11):
- CDV3 (CDV3 homolog)
- CHMP4B (charged multivesicular body protein 4B)
- GCFC2 (GC-rich sequence DNA-binding factor 2)
- HIC2 (HIC ZBTB transcriptional repressor 2)
- IGF1R (insulin like growth factor 1 receptor)
- NDUFA7 (NADH:ubiquinone oxidoreductase subunit A7)
- PARP2 (poly(ADP-ribose) polymerase 2)
- SLC38A12 (solute carrier family 38 member 12)
- SP1 (Sp1 transcription factor)
- ZNF678 (zinc finger protein 678)
- ZNF714 (zinc finger protein 714)

Weak evidence from PAR-CLIP, PMID 21572407 (9):
- ACOX1 (acyl-CoA oxidase 1)
- ASB16 (ankyrin repeat and SOCS box containing 16)
- FAM222B (family with sequence similarity 222 member B)
- IFNAR2 (interferon alpha and beta receptor subunit 2)
- JARID2 (jumonji and AT-rich interaction domain containing 2)
- NFYB (nuclear transcription factor Y subunit beta)
- NUP155 (nucleoporin 155)
- SYNM (synemin)
- ZNF526 (zinc finger protein 526)

Weak evidence from PAR-CLIP, PMID 22012620 (7):
- DSTYK (dual serine/threonine and tyrosine protein kinase)
- GRAMD4 (GRAM domain containing 4)
- PHOX2A (paired like homeobox 2A)
- PLEKHA8 (pleckstrin homology domain containing A8)
- SH3TC2 (SH3 domain and tetratricopeptide repeats 2)
- TRIM66 (tripartite motif containing 66)
- VCAM1 (vascular cell adhesion molecule 1)

Weak evidence from PAR-CLIP, PMID 22100165 (4):
- PLA2G5 (phospholipase A2 group V)
- OSBP (oxysterol binding protein)
- UQCRB (ubiquinol-cytochrome c reductase binding protein)
- FMNL3 (formin like 3)

Weak evidence from PAR-CLIP, PMID 22291592 (4):
- AGO1 (argonaute RISC component 1)
- PADI2 (peptidyl arginine deiminase 2)
- SLC29A2 (solute carrier family 29 member 2)
- ZNF546 (zinc finger protein 546)

Weak evidence from PAR-CLIP, PMID 23446348 (19):
- BMP8A (bone morphogenetic protein 8a)
- RAB1A (RAB1A, member RAS oncogene family)
- NIBAN1 (niban apoptosis regulator 1)
- RAMAC (RNA guanine-7 methyltransferase activating subunit)
- EPS15L1 (epidermal growth factor receptor pathway substrate 15 like 1)
- IGDCC4 (immunoglobulin superfamily DCC subclass member 4)
- HNRNPU (heterogeneous nuclear ribonucleoprotein U)
- PPP6R3 (protein phosphatase 6 regulatory subunit 3)
- DYNLL2 (dynein light chain LC8-type 2)
- CCNT1 (cyclin T1)
- YES1 (YES proto-oncogene 1, Src family tyrosine kinase)
- IPO5 (importin 5)
- GDI1 (GDP dissociation inhibitor 1)
- CAPRIN1 (cell cycle associated protein 1)
- ARPP19 (cAMP regulated phosphoprotein 19)
- E2F1 (E2F transcription factor 1)
- COPS8 (COP9 signalosome subunit 8)
- UBBP4 (ubiquitin B pseudogene 4)
- GAS1 (growth arrest specific 1)

Weak evidence from PAR-CLIP, PMID 23592263 (121):
ABCC5, ABHD2, ACSBG1, ACTR1A, ADISSP, ALS2CL, AMOTL2, APH1A, AR, ARF1, ASGR2, ATP6V0A2, BICDL1, BPTF, BTD, C10orf71, CARD8, CCNF, CDC5L, CDCP1, CIAPIN1, CPA4, CPSF7, CRISPLD2, CRLF3,
CYP51A1, CYP8B1, DCPS, DCTN5, DDX19A, DHX40, DUSP19, EFHD2, FABP3, FKBP5, GABRR2, GDE1, GEMIN6, GNL1, GPRASP3, GSR, GUF1, HAVCR1, HSPA6, IL17RB, KCNH1, KIAA1614, LAMC1, LBX1, LGALS3BP,
LGSN, LYRM4, MATCAP1, MPDU1, MPLKIP, MRPS14, MRPS21, MTHFD2, NACC2, NARF, NDRG3, NEDD4L, NME1-NME2, NME2, NOC2L, NRAS, NRBP1, NT5DC3, NTN1, NUFIP2, PANK2, PDP2, PFAS, PGAM4, PGAM5,
PHAX, PLP2, POM121C, PTGES, PTPRF, RBM28, RHOA, SACK1B, SDC2, SLC35F6, SLC37A2, SLFN12L, SNORC, SNU13, SON, SPPL2A, SRRD, STK17B, SURF6, TCF21, TFDP2, TG, TIFA, TIPIN, TNRC6A,
TOR1AIP2, TPM3, TRIM72, TTC39B, TWIST1, UBB, UBE2G1, UGGT1, WBP2, ZC3H6, ZFAND4, ZFX, ZNF264, ZNF473, ZNF527, ZNF573, ZNF639, ZNF669, ZNF69, ZNF70, ZNRF3

Weak evidence from PAR-CLIP, PMID 24398324 (4):
CHRM3, EYA3, GPX8, REXO1

Weak evidence from PAR-CLIP, PMID 26701625 (91):
- AHDC1 (AT-hook DNA binding motif containing 1)
- AKT1S1 (AKT1 substrate 1)
- AMOTL1 (angiomotin like 1)
- AP3S2 (adaptor related protein complex 3 subunit sigma 2)
- ARPIN (actin related protein 2/3 complex inhibitor)
- ARPIN-AP3S2 (ARPIN-AP3S2 readthrough)
- ATP6V0E1 (ATPase H+ transporting V0 subunit e1)
- ATXN1L (ataxin 1 like)
- BBC3 (BCL2 binding component 3)
- BRWD1 (bromodomain and WD repeat domain containing 1)
- C17orf75 (chromosome 17 open reading frame 75)
- CAPN5 (calpain 5)
- CD226 (CD226 molecule)
- CD3G (CD3 gamma subunit of T-cell receptor complex)
- CEBPB (CCAAT enhancer binding protein beta)
- CHST1 (carbohydrate sulfotransferase 1)
- CLDN4 (claudin 4)
- CLU (clusterin)
- COL1A1 (collagen type I alpha 1 chain)
- DCAF11 (DDB1 and CUL4 associated factor 11)
- ECE1 (endothelin converting enzyme 1)
- EEIG1 (estrogen-induced osteoclastogenesis regulator 1)
- FAHD1 (FAH domain containing oxaloacetate decarboxylase 1)
- FBXW8 (F-box and WD repeat domain containing 8)
- FGF19 (fibroblast growth factor 19)
- FKBP8 (FKBP prolyl isomerase 8)
- G6PD (glucose-6-phosphate dehydrogenase)
- GCM1 (GCM transcription factor 1)
- GEN1 (GEN1 structure-specific endonuclease)
- GNAI2 (G protein subunit alpha i2)
- HCAR1 (hydroxycarboxylic acid receptor 1)
- HDAC5 (histone deacetylase 5)
- KIAA1143 (KIAA1143)
- LARP1 (La ribonucleoprotein 1, translational regulator)
- LUZP1 (leucine zipper protein 1)
- MAPKAPK5 (MAPK activated protein kinase 5)
- MICB (MHC class I polypeptide-related sequence B)
- MMACHC (metabolism of cobalamin associated C)
- MTSS2 (MTSS I-BAR domain containing 2)
- MYH14 (myosin heavy chain 14)
- MYH9 (myosin heavy chain 9)
- MYPN (myopalladin)
- NACC1 (nucleus accumbens associated 1)
- NANP (N-acetylneuraminic acid phosphatase)
- NCLN (nicalin)
- NIBAN2 (niban apoptosis regulator 2)
- NLE1 (notchless homolog 1)
- NR6A1 (nuclear receptor subfamily 6 group A member 1)
- NUDT8 (nudix hydrolase 8)
- NUMBL (NUMB like endocytic adaptor protein)
- OGDH (oxoglutarate dehydrogenase)
- PCDHB16 (protocadherin beta 16)
- PELP1 (proline, glutamate and leucine rich protein 1)
- PEX26 (peroxisomal biogenesis factor 26)
- PGAM1 (phosphoglycerate mutase 1)
- PKMYT1 (protein kinase, membrane associated tyrosine/threonine 1)
- PLEKHG5 (pleckstrin homology and RhoGEF domain containing G5)
- RBPJ (recombination signal binding protein for immunoglobulin kappa J region)
- RETREG2 (reticulophagy regulator family member 2)
- RHBDF2 (rhomboid 5 homolog 2)
- SEC14L4 (SEC14 like lipid binding 4)
- SIAE (sialic acid acetylesterase)
- SKI (SKI proto-oncogene)
- SLC5A5 (solute carrier family 5 member 5)
- SLC7A1 (solute carrier family 7 member 1)
- SNAPC3 (small nuclear RNA activating complex polypeptide 3)
- SOCS7 (suppressor of cytokine signaling 7)
- SPEM1 (spermatid maturation 1)
- SPRYD3 (SPRY domain containing 3)
- SPSB1 (splA/ryanodine receptor domain and SOCS box containing 1)
- SUPT4H1 (SPT4 homolog, DSIF elongation factor subunit)
- SUPT7L (SPT7 like, STAGA complex subunit gamma)
- TERF1 (telomeric repeat binding factor 1)
- TFAP4 (transcription factor AP-4)
- TMEM127 (transmembrane protein 127)
- TMEM214 (transmembrane protein 214)
- TPPP (tubulin polymerization promoting protein)
- TRIM6 (tripartite motif containing 6)
- TSPAN31 (tetraspanin 31)
- TTC9C (tetratricopeptide repeat domain 9C)
- TYRO3 (TYRO3 protein tyrosine kinase)
- UGCG (UDP-glucose ceramide glucosyltransferase)
- ULK2 (unc-51 like autophagy activating kinase 2)
- WDR5B (WD repeat domain 5B)
- ZBTB3 (zinc finger and BTB domain containing 3)
- ZBTB46 (zinc finger and BTB domain containing 46)
- ZCCHC4 (zinc finger CCHC-type containing 4)
- ZNF560 (zinc finger protein 560)
- ZNF587 (zinc finger protein 587)
- ZNF726 (zinc finger protein 726)
- ZYG11A (zyg-11 family member A, cell cycle regulator)

Weak evidence from PAR-CLIP, PMID 27292025 (96):
MORF4L2 MSMO1 RGS9BP ATM RAP2B WHAMM TMPRSS12 RASA4 FOSL2 RPL41 IRGQ MCM9 CHP1 CAND1 PDK1 MSC ZNF674 BNIP2 TRIM45 LIPH TXNDC15 ARL5A ZNF619 TRPM6 MPZL3
MRRF NUCB1 TTC39C ANKMY1 GGCX SUSD1 SLC12A8 FEM1A FLCN WFDC8 PPM1K TMEM216 SLC30A7 POLR1A PPP1R15A POLR3K TRAF1 MAGI3 NCAPG2 RESF1 RSBN1L SESN1 HAUS3 TMEM91 DSN1
ATOH8 LPAR2 MTPAP TMEM33 MRNIP TMED4 IER5 SFXN3 C1GALT1C1 ATF7IP PTDSS2 ABCG8 SRSF7 ABCF1 NKAP OCIAD2 RILPL1 NR2F6 DDX19B SNRNP35 NAA30 CRCP GNPTG CPM RLIM
AKR7A2 EEF2K CBFA2T2 RNF125 RTL8C AGAP9 SP140L RPL18A C6orf132 KIF3A XTBD1 L2HGDH HECW2 OR2A4 MYOM2 MED17 SLC27A4 SHMT1 NUP205 BKGD MLF2

microRNA: hsa-miR-2467-3p
